3-(4-Sulfophenyl)butyrate: biotransformation pathway (enviPath, EAWAG-BBD)

Linear alkylbenzenesulfonate (LAS) is a major synthetic surfactant, which is commonly used in laundry detergents. The degradation of LAS is important because it is a source of carbon in our environment, and worldwide over 2 million tons of LAS is produced ([http://www.ncbi.nlm.nih.gov/pubmed/19915037|Schleheck et al., 2010]). Commercially, LAS contains a mixture of about twenty different congeners, which are degraded into compounds such as sulfophenylcarboxylates (SPCs) ([http://www.ncbi.nlm.nih.gov/pubmed/15240283|Schleheck et al., 2004]). 3-(4-Sulfophenyl)butyrate is degraded by Comamonas testosteroni KF-1 to 4-sulfoacetophenone and 4-sulfophenol. The initial steps in 3-(4-sulfophenyl)butyrate degradation are analogous to beta-oxidation, with the formation of a CoA ester, dehydrogenation, hydration, and oxidation ([http://www.ncbi.nlm.nih.gov/pubmed/19915037|Schleheck et al., 2010]). The hydrolysis of the ester to acetate and 4-sulfophenol is followed by monoxygenation to 4-sulfocatechol. Ortho ring cleavage, desulfonation, and sulfite oxidation lead to intermediary metabolites.